Drug: Ensulizole (USP/INN)
KEGG drug D10005
Also called: Phenylbenzimidazole sulfonic acid

## Properties
Formula: C13H10N2O3S
Exact mass: 274.0412
Mol weight: 274.2951

## Efficacy
Ultraviolet screen

## Cross-references
CAS: 27503-81-7
PubChem: 135626726
ChEMBL: CHEMBL1987518
LigandBox: D10005
